Selenom (MGI:MGI:2149786)
GO-CAM causal activity model. Organism: Mus musculus.

Annotated activities:
- Selenom acts causally upstream of or within multicellular organism growth [mutant phenotype: PMID 23880772]
- Selenom acts causally upstream of or within hormone metabolic process [mutant phenotype: PMID 23880772]
- Selenom acts causally upstream of or within corticosterone secretion [mutant phenotype: PMID 23880772]
- Selenom acts causally upstream of or within adipose tissue development [mutant phenotype: PMID 23880772]
- Selenom acts causally upstream of or within response to selenium ion [mutant phenotype: PMID 23880772]
Other statements:
- Selenom (located in Golgi apparatus) [direct assay: PMID 11839807]
- Selenom (located in endoplasmic reticulum) [direct assay: PMID 11839807]